Relations of Homo sapiens PPP3R1 in Comparative Toxicogenomics Database, through Pathway Commons
This database curates links between chemicals and genes. Its gene-to-gene pairs are inferred by rule, often only because both genes are linked to the same chemical, so the cited papers may not show a direct effect.

PPP3R1 changes the state of MAP1LC3A [PMID 29650965].
PPP3R1 has its expression controlled by INS [PMID 28628672]; NOG [PMID 27188386].
PPP3R1 has its state changed by ABCB1 [PMID 15112361, 19880376]; SLC22A1 [PMID 19880376, 24947867]; SLCO1A2 [PMID 19880376, 24947867]; SLCO1B1 [PMID 19880376, 24947867]; SLCO1B3 [PMID 19880376, 24947867]; SLCO2A1 [PMID 19880376, 24947867]; SLCO2B1 [PMID 19880376, 24947867]; SLCO5A1 [PMID 19880376, 24947867].
PPP3R1 is affected by 17beta-estradiol [PMID 22574217]; 2-methylcholine [PMID 21179406]; 3-isobutyl-1-methyl-7H-xanthine [PMID 28628672]; 4,4'-sulfonyldiphenol [PMID 28628672]; CGP 52608 [PMID 28238834]; Copper [PMID 30911355]; Lactic Acid [PMID 30851411]; Zinc deficiency [PMID 18593933]; acrylamide [PMID 32763439]; aflatoxin B1 [PMID 27153756]; aflatoxin M1 [PMID 30928695]; amiodarone [PMID 19774075]; aristolochic acid A [PMID 33212167]; atrazine [PMID 22378314]; bisphenol A [PMID 33376534]; bortezomib [PMID 20977926]; cadmium atom [PMID 35301059]; chelator [PMID 30911355]; copper(II) sulfate [PMID 19549813]; dexamethasone [PMID 28628672]; dorsomorphin [PMID 27188386]; doxorubicin [PMID 29803840]; indometacin [PMID 28628672]; ivermectin [PMID 32959892]; lithium chloride [PMID 15711924].
PPP3R1 is affected by methylmercury chloride [PMID 23179753, 26272509, 27188386]; nickel atom [PMID 24768652, 25583101]; potassium dichromate [PMID 11678601]; quercetin [PMID 19880376]; quinolin-8-ol [PMID 21632981]; valproic acid [PMID 23179753, 27188386, 29154799].
PPP3R1 is in a complex with PPP3CA [PMID 8524402, 8631904, 9660947, 9794241, 11015619, 11123943 and 10 more]; RORA.